Kinetic measurements of one enzymatic reaction
Lactobacillus plantarum: pyruvate oxidase (EC 1.2.3.3), pox5 (P37063). Source: Mechanism of elementary catalytic steps of pyruvate oxidase from Lactobacillus plantarum (PMID 10978159).
  - forward direction; cofactor FAD, Thiamine diphosphate, Mg2+; pH 6, 25 °C; concentration(unknown compound) 2e-05 M, kcat 26 s^-1, concentration(Pyruvate) 0.02 M

Reaction: Pyruvate + Phosphate + H2O + 2,6-Dichloroindophenol <-> CO2 + Acetyl phosphate + H2O2 + Reduced 2,6-dichlorophenolindophenol (SABIO-RK)